Transcription factor: NCEH1 (neutral cholesterol ester hydrolase 1)
Species: Homo sapiens
Database: OmniPath curated transcription factor targets

Targets, with the resources that list them (1):
- TAS1R3 (taste 1 receptor member 3): KEGG
